Caption: Naturally occurring C-nucleosides and the common features of their biosynthetic pathways.
Paper: Characterization of the Oxazinomycin Biosynthetic Pathway Revealing the Key Role of a Nonheme Iron-Dependent Mono-oxygenase. Daan Ren, et al. J Am Chem Soc. ;144(24):10968-10977. PMC9233086, F1
Pathway figure: Characterization of the Oxazinomycin Biosynthetic Pathway Revealing the Key Role of a Nonheme Iron-Dependent Mono-oxygenase
